Congenital adrenal hyperplasia
Organism: Homo sapiens
Source: UniProt keyword, keyword

Members (6):
- CYP11B1, CYP17A1, CYP21A2, HSD3B2, POR, STAR